Deregulation of Rab and Rab effector genes in bladder cancer
Organism: Bos taurus. WikiPathways WP3171.
This pathway was inferred from Homo sapiens pathway WP2291 with a 100.0% conversion rate.
Classified as: urinary bladder cancer pathway; urinary bladder cancer; cancer pathway

Example of the Rab27 cluster. The Rab27 cluster is comprised of the two RAB27 isoforms (RAB27A and RAB27B), the GEF MADD, the GAP TBC1D10A and 12 effector proteins

Interactions:
- TBC1D10A inhibits RAB27A
- RAB27A leads to MLPH
- RAB27A leads to EXPH5
- RAB27A leads to MYRIP
- RAB27A leads to SYTL2
- RAB27A leads to RPH3A
- RAB27A leads to SYTL3
- RAB27A leads to SYTL4
- RAB27A leads to RPH3AL
- RAB27A leads to SYTL5
- RAB27A leads to SYTL1
- RAB27A leads to UNC13D
- MADD leads to RAB27B
- MADD leads to RAB27A
- RAB27B leads to MLPH
- RAB27B leads to MYRIP
- RAB27B leads to RPH3A
- RAB27B leads to RPH3AL
- RAB27B leads to SYTL1
- RAB27B leads to UNC13D
- RAB27B leads to GCC2

Genes and proteins (16): MADD, MLPH, MYRIP, RPH3A, RPH3AL, SYTL1, UNC13D, SYTL2, EXPH5, SYTL3, SYTL4, SYTL5, TBC1D10A, RAB27A, RAB27B, GCC2

References:
- Ho JR et al. (2012) Deregulation of Rab and Rab effector genes in bladder cancer. PLoS One. PMID 22724020